L-isoleucine biosynthesis in Geotalea daltonii (strain DSM 22248 / JCM 15807 / FRC-32) (Geobacter daltonii)

Class: Amino-acid biosynthesis

Sub-pathway: L-isoleucine from 2-oxobutanoate
Step 2 of 4: Ketol-acid reductoisomerase (NADP(+)), gene ilvC (Geob_1507), UniProt B9M5B1, EC 1.1.1.86
  (2R)-2,3-dihydroxy-3-methylbutanoate + NADP(+) = (2S)-2-acetolactate + NADPH + H(+) [RHEA:22068]
  (2R,3R)-2,3-dihydroxy-3-methylpentanoate + NADP(+) = (S)-2-ethyl-2-hydroxy-3-oxobutanoate + NADPH + H(+) [RHEA:13493]
  Cofactors: Mg(2+)
  Evidence for the pathway: by sequence model
Step 3 of 4: Dihydroxy-acid dehydratase, gene ilvD (Geob_1510), UniProt B9M5B4, EC 4.2.1.9
  (2R)-2,3-dihydroxy-3-methylbutanoate => 3-methyl-2-oxobutanoate + H2O [RHEA:24809]
  (2R,3R)-2,3-dihydroxy-3-methylpentanoate => (S)-3-methyl-2-oxopentanoate + H2O [RHEA:27694]
  Cofactors: [2Fe-2S] cluster, Mg(2+)
  Function: Functions in the biosynthesis of branched-chain amino acids. Catalyzes the dehydration of (2R,3R)-2,3-dihydroxy-3-methylpentanoate (2,3-dihydroxy-3-methylvalerate) into 2-oxo-3-methylpentanoate (2-oxo-3-methylvalerate) and of (2R)-2,3-dihydroxy-3-methylbutanoate (2,3-dihydroxyisovalerate) into 2-oxo-3-methylbutanoate (2-oxoisovalerate), the penultimate precursor to L-isoleucine and L-valine, respectively.
  Evidence for the pathway: by sequence model
